CRA1000
Rattus norvegicus, Comparative Toxicogenomics Database, MeSH C117406

Interactions in context:
- CRA1000 binds to and results in decreased activity of CRHR1 protein (PMID 12631246)
